Fundc2b (MGI:MGI:1920547)
Organism: Mus musculus
Type: Gene Ontology causal activity model

Annotated activities:
- Fundc2b has no recorded molecular function [GO_REF:0000015]
Other statements:
- Fundc2b (located in mitochondrion) [PMID 18614015]